# Multicopper oxidase
Organism: Homo sapiens
Source: UniProt family, family

Members (5):
1. CP, F5, F8, HEPH, HEPHL1